Pathway figure: BRAF pathway
Paper: Exploring the best treatment options for BRAF-mutant metastatic colon cancer. Julien Taieb, et al. Br J Cancer. 2019 Sep 10;121(6):434-442. PMC6738120, F1
Candidate Homo sapiens genes, from OCR of the figure and alias matching: EGFR, GRB2, BRAF, PTEN, MTOR

Caption: The BRAF pathway. a Activated BRAF-mutated protein leads to phosphorylation and activation of mitogen-activated protein kinase (MAPK)/extracellular signal-regulated kinase (ERK) kinase (MEK)1/2 proteins, which subsequently phosphorylate and activate ERK1/2 proteins. After activation, ERK proteins phosphorylate a variety of substrates, including multiple transcription factors and regulate several key cellular activities, such as proliferation, differentiation and angiogenesis, to promote tumour growth. b Inhibition of BRAF suppresses the ERK-mediated negative feedback of the epidermal growth factor receptor (EGFR), resulting in EGFR activation, formation of RAF protein dimers and CRAF-mediated reactivation of the MAPK signalling pathway. c Preclinical studies have shown efficacy with combination drugs targeting BRAF (BRAF inhibitor), MEK (MEK inhibitor) and EGFR (anti-EGFR monoclonal antibody); this triplet combination might be an interesting therapeutic approach in patients with BRAF-mutated mCRC. d Crosstalk between the RAS/BRAF/MEK/ERK and the PI3K/AKT/mammalian target of rapamycin (mTor) signalling pathways after BRAF inhibition could play a determinant role in cell survival. Combining BRAF, EGFR and PI3K inhibitors could constitute another interesting therapeutic approach in patients with BRAF-mutated mCRC
